Fur regulon
Actinobacillus succinogenes 130Z, RegPrecise 3

Biological process: Iron homeostasis
Effector: Iron ion, (Fe2+)
Regulator family: FUR
Regulator locus tag: Asuc_0959
Regulog: Fur - Pasteurellales
Regulator type: Transcription factor
Regulation mode: repressor (activator)
Size: 11 genes in 4 operons
Method: comparative genomics reconstruction; positions are relative to the first gene's start codon

Regulated operons:
- hpt. Site: GACAATGATTCTCATTATC at -159 (score 5.2). Genes: hpt (Asuc_0811): Hypoxanthine-guanine phosphoribosyltransferase (EC 2.4.2.8).
- cbiK. Sites: TTTATTGATAATAATTCTC at -73 (score 4.7); GATAATAATTCTCATTTAT at -67 (score 5). Genes: cbiK (Asuc_0426): ABC-type Co2+ transport system, periplasmic component.
- ftr1-tpd-COG4393-salY-lolE-salX-tpx-PF00034. Sites: CTAATTGATAATCAATTTT at -32 (score 4.2); GATAATCAATTTTATTTAC at -26 (score 4.6). Genes: ftr1 (Asuc_1663): High-affinity Fe2+/Pb2+ permease; tpd (Asuc_1664): Uncharacterized protein probably involved in high-affinity Fe2+ transport; COG4393 (Asuc_1665): integral membrane protein; salY (Asuc_1666): ABC-type antimicrobial peptide transport system, permease component; lolE (Asuc_1667): ABC-type transport system, involved in lipoprotein release, permease component; salX (Asuc_1668): ABC-type antimicrobial peptide transport system, ATPase component; tpx (Asuc_1669): Putative thioredoxin precursor; PF00034 (Asuc_1670): Cytochrome C553 (soluble cytochrome f).
- tyrS. Sites: ATAATTGAGAATTATTTGC at -228 (score 4.2); GAGAACGATTATCATGCAC at -187 (score 4.1). Genes: tyrS (Asuc_1827): Tyrosyl-tRNA synthetase (EC 6.1.1.1).
